Postreceptor adaptations of the cAMP pathway observed in response to chronic antidepressant treatment
Chronic Antidepressant Administration Increases the Expression of cAMP-Specific Phosphodiesterase 4A and 4B Isoforms. Michihiro Takahashi, et al. J Neurosci. 1999 Jan 15;19(2):610-618. PMC6782198, Fig. 7

Schematic diagram of postreceptor adaptations of the cAMP pathway observed in response to chronic antidepressant treatment. The cAMP signal transduction pathway is upregulated by chronic antidepressant administration. This includes increased coupling of stimulatory G-protein (Gs) to adenylyl cyclase, increased levels of cAMP-dependent protein kinase (PKA), and increased expression of the cAMP response element-binding protein (CREB). Target genes of CREB (e.g., BDNF) are also upregulated by antidepressant treatment. In addition to regulation of CREB by receptors that are directly coupled to the cAMP pathway (i.e., βAR, 5-HT4,6,7), other 5-HT and norepinephrine (NE) receptors that indirectly stimulate Ca2+-dependent kinases may also activate CREB. The results of the present study demonstrate that chronic antidepressant treatment increases the expression of PDE4A and PDE4B. Upregulation of these PDE4 isoforms would be expected to dampen the cAMP response. Although this may be adaptive in normal brain, it could also dampen the antidepressant responses that are mediated by upregulation of this pathway. Selective inhibitors would block the upregulated PDE4A and PDE4B and could thereby enhance the cAMP and antidepressant responses.

Possible Homo sapiens genes, matched automatically to the figure's text: PDE4A, PDE4B, BDNF
